Reaction: 4-Benzyloxy-2-(4'-benzyloxy-1',7'-dihydro-7'-oxo-6'H-indol-6'-ylidene)indolin-3-one (MNXM166320) + 2 H2O (WATER) = 2 4-Benzyloxyindole (MNXM166321) + 2 O2 (MNXM735438)
Not balanced or not checked.
Compounds:
- 4-Benzyloxy-2-(4'-benzyloxy-1',7'-dihydro-7'-oxo-6'H-indol-6'-ylidene)indolin-3-one (MNXM166320; sabiorkM:24987)
- H2O (WATER; mnx:WATER), H2O, charge 0, SMILES [H]O[H]
- 4-Benzyloxyindole (MNXM166321; chebi:231221), C15H13NO, charge 0, SMILES C1=CC=C(COC2=CC=CC3=C2C=CN3)C=C1
- O2 (MNXM735438; chebi:15379), O2, charge 0, SMILES O=O

The same reaction in each source database:
- SABIO-RK: 2 O2 + 2 4-Benzyloxy-indole = 2 H2O + 4-Benzyloxy-2-(4'-benzyloxy-1',7'-dihydro-7'-oxo-6'H-indol-6'-ylidene)indolin-3-one

Names: unspecific monooxygenase
EC numbers: 1.14.14.1 (unspecific monooxygenase)
Source identifiers: SABIO-RK 10086
MetaNetX MNXR129428
